Organism: Homo sapiens

Regulation collected from pathway and interaction resources:
- WNT5A (Protein Wnt-5a) activates (majority of sources) or inhibits [this gene product] [CellCall, CellChatDB, CellPhoneDB, CellTalkDB, EMBRACE, Fantom5, HPMR, NetPath, Ramilowski2015, SIGNOR, SPIKE, STRING, Wang, connectomeDB2020, iTALK; PMID 9389482, 24032637, 19910923, 19008118, 2808370]
- WNT3A (Protein Wnt-3a) activates [this gene product] [CellCall, CellTalkDB, EMBRACE, Fantom5, NetPath, Ramilowski2015, SIGNOR, STRING, Wang, connectomeDB2020, iTALK; PMID 18215320, 19910923]
- ZNRF3 (E3 ubiquitin-protein ligase ZNRF3) inhibits [this gene product] [KEGG-MEDICUS, SIGNOR; PMID 22575959, 23151663]
- RNF43 (E3 ubiquitin-protein ligase RNF43) activates (majority of sources) or inhibits [this gene product] [KEGG-MEDICUS, SIGNOR; PMID 23151663]
- ROR2 (Tyrosine-protein kinase transmembrane receptor ROR2) activates [this gene product] [CellChatDB-cofactors, Cui2007, HPRD, NetPath, PhosphoPoint, SPIKE, Wang; PMID 12839624]
- SFRP1 (Secreted frizzled-related protein 1) inhibits [this gene product] [CellCall, CellTalkDB, EMBRACE, Fantom5, Ramilowski2015, STRING, Wang, connectomeDB2020, iTALK; PMID 6172602]
- WNT1 (Proto-oncogene Wnt-1) activates [this gene product] [CellCall, Cui2007, Wang, connectomeDB2020; PMID 28733458]
- WNT10B (Protein Wnt-10b) activates [this gene product] [SIGNOR, Wang; PMID 12055200]
- WNT16 (Protein Wnt-16) activates [this gene product] [CellCall, Wang, connectomeDB2020; PMID 26861315]
- WNT2 (Protein Wnt-2) activates [this gene product] [CellCall, CellTalkDB, Wang, connectomeDB2020; PMID 24032637]
- WNT4 (Protein Wnt-4) activates [this gene product] [CellCall, CellTalkDB, EMBRACE, Fantom5, HPMR, Ramilowski2015, Wang, connectomeDB2020, iTALK; PMID 12325120]
- WNT5B (Protein Wnt-5b) activates [this gene product] [CellCall, CellChatDB, Wang, connectomeDB2020; PMID 27036869]
- Signalling regulators without a cited paper, each activates [this gene product]: ROR1, RYK [CellChatDB-cofactors]; WNT10A, WNT2B, WNT3, WNT6, WNT7A, WNT7B, WNT8A, WNT8B, WNT9A, WNT9B [Wang]; WNT11 [CellCall, CellChatDB, Wang]
- Signalling regulators without a cited paper, each inhibits [this gene product]: SFRP2, SFRP4, SFRP5 [Wang]
- AR (Androgen receptor) regulates transcription of [this gene product] [HTRIdb; PMID 20610535]
- CTNNB1 (Catenin beta-1) represses transcription of [this gene product] [TFactS; PMID 15473860]
- GATA6 (Transcription factor GATA-6) induces transcription of [this gene product] [ExTRI, NTNU.Curated; PMID 24661562]
- Binding partners, no direction known: AR [Cui2007, Wang]; CITED1 [Cui2007, Wang]; DLG4 [Cui2007, HPRD, SPIKE, Wang; PMID 12067714]; INPPL1 [Cui2007, Wang]; JAG1 [Cui2007, Wang]; PTPN11 [Cui2007, Wang]; SMAD3 [Cui2007, Wang]; SNIP1 [Cui2007, Wang]; STAMBPL1 [Cui2007, Wang]; TFDP2 [Cui2007, Wang]; UBE3A [Cui2007, Wang]

Intercellular roles and location: cell surface, extracellular, intracellular, plasma membrane, plasma membrane transmembrane, receptor, transmembrane
NetPath pathways: Wnt

Target: FZD2
Identifier: Q14332
Protein name: Frizzled-2